Cdh17: innate immunity interactions
Curated in InnateDB. Organism: Mus musculus.

Cdh17 interacts with Tal1 (physical association; Cdh17 dna). chromatin immunoprecipitation assay, hematopoietic progenitor cell, hematopoietic cell line, PMID 19346495
Stat4 interacts with Cdh17 (transcriptional regulation; Cdh17 dna). chromatin immunoprecipitation array, CD4-positive helper T cell, PMID 19710469